A compound

Properties
Formula: C24H40O5
Exact mass: 408.2876
Mol weight: 408.5714

Pathways
Secondary bile acid biosynthesis (map00121)

Classification
Lipids > ST  Sterol lipids > ST04 Bile acids and derivatives > ST0401 C24 bile acids, alcohols, and derivatives

The compound described above: Haemulcholate
KEGG compound C17668
Also called: Hemulcholic acid; 3alpha,7alpha,22-Trihydroxy-5beta-cholan-24-oic acid

Cross-references
CAS: 14959-83-2
PubChem: 96024011
ChEBI: 81262
LIPIDMAPS: LMST04010101
